A KEGG ortholog group

Functional classification
- KEGG Orthology (KO) > Brite Hierarchies > Viral protein families > Viral proteins
- Enzymes > 2. Transferases > 2.1  Transferring one-carbon groups > 2.1.1  Methyltransferases > 2.1.1.72  site-specific DNA-methyltransferase (adenine-specific)
- Viral proteins > dsDNA viruses > Phycodnaviridae

This ortholog is Phycodnaviridae type II methyltransferase M.CviAII.
KEGG ortholog K27990
Symbol: CVIAIIM
EC: 2.1.1.72

Cross-references
- GO: 0009007

References
- Zhang Y et al. Characterization of Chlorella virus PBCV-1 CviAII restriction and modification system. Nucleic Acids Res 20:5351-6 (1992) PMID:1437552
